Pathway: L-proline biosynthesis
Organism: Erythrobacter litoralis (strain HTCC2594)

Class: Amino-acid biosynthesis

Sub-pathway: L-glutamate 5-semialdehyde from L-glutamate
Step 2 of 2: Gamma-glutamyl phosphate reductase, gene proA (ELI_07240), UniProt Q2N9V1, EC 1.2.1.41
  L-glutamate 5-semialdehyde + phosphate + NADP(+) = L-glutamyl 5-phosphate + NADPH + H(+) [RHEA:19541]
  Location: Cytoplasm
  Function: Catalyzes the NADPH-dependent reduction of L-glutamate 5-phosphate into L-glutamate 5-semialdehyde and phosphate. The product spontaneously undergoes cyclization to form 1-pyrroline-5-carboxylate.
  Evidence for the pathway: by sequence model
